Pathway: D-ribose degradation
Organism: Klebsiella variicola (strain 342) (Klebsiella pneumoniae)

Class: Carbohydrate metabolism

Sub-pathway: D-ribose 5-phosphate from beta-D-ribopyranose
Step 1 of 2: D-ribose pyranase, gene rbsD (KPK_5528), UniProt B5XZK8, EC 5.4.99.62
  beta-D-ribopyranose = beta-D-ribofuranose [RHEA:25432]
  Location: Cytoplasm
  Function: Catalyzes the interconversion of beta-pyran and beta-furan forms of D-ribose.
  Evidence for the pathway: by sequence model
